MC5R: pathway-derived functional interactions
Reactome functional interaction network. Organism: Homo sapiens.

- MC5R acts on [activation] CREB1.
- MC5R is acted on by [catalysis, same complex, shared input] GNAS, GNB1, GNG2.
- MC5R is acted on by [catalysis, shared input] ADORA2B.
- MC5R is functionally linked, without direction, to [same complex, shared input] POMC.